EC 2.7.11.31: [hydroxymethylglutaryl-CoA reductase (NADPH)] kinase (BRENDA) (part 8 of 9)
Post-translational modification in Mus musculus: phosphoprotein (AMPK alpha1 subunit is phosphorylated at Thr172) [Short 2008]; phosphoprotein (activating phosphorylation of AMPK at Thr172 of the alpha-subunit, e.g. by CaMKKbeta or LBK1, dephosphorylation by phosphatase PP2C) [Hardie 2008]; phosphoprotein (phosphorylation of AMPK at Thr172 of the alpha-subunit) [Cheung 2008]; phosphoprotein (phosphorylation at Thr172 activates the enzyme, the phosphorylation is activated by 5-aminoimidazole-4-carboxamide-1-beta-D-ribonucleoside) [eshmukh 2008]; phosphoprotein (phosphorylation on Thr172 and activation of AMPKalpha subunit) [Wang 2016]; phosphoprotein (protein kinase B increases the phosphorylation of AMPKalpha1 subunit at Ser485/Ser491, which subsequently prevents the phosphorylation of the enzyme at Thr172 by liver kinase B1 and thus suppresses the activation of the enzyme) [Noor 2020]
Variants in Mus musculus: lipolysis is reduced in mutant with expression of a dominant-negative AMPK of in a null-mutant [Daval 2005]; construction of AMPKgamma3-knockout mice, which show impaired fasting-induced expression of skeletal musclelipid oxidative genes, while in mice overexpressing AMPKgamma3, an upregulation of lipid metabolic and mitochondrial gene expression occurs, overexpression or deletion of AMPKalpha2 subunit leads to abolishment of mitochondrial gene expression activation [Long 2008]; R225Q (the mutation in gamma3 subunit leads to enhanced expression of Cd36 and cytochrome c in transgenic mice) [Long 2008]; cells deficient in Tsc2, a tuberin encoded by gene tsc2, show cytoplasmic mislocalization of p27, which is reversible by inhibitors of the LKB1/AMPK pathway [Short 2008]; construction of AMPKalpha1-KO mice, which show a splenomegaly possibly due to the massive amplification of erythroid nucleated cells, AMPKalpha1-KO mice are fully immunocompetent in vivo and display normal cell proliferation, humoral, cytotoxic and delayed-type hypersensitivity responses following antigen injection, phenotype, overview. AMPKalpha1-KO cells display increasing sensitivity to energetic stress in vitro, and are unable to maintain adequate ATP levels in response to ATP synthase inhibition, but the cells are able to respond to antigen stimulation in vitro, overview [Mayer 2008]; construction of AMPK deficient ob/ob mice as a model for the metabolic syndrome, phenotype, overview. Activating mutations in AMPK can cause heart disease, detailed overview [Hardie 2008]; LBK1-KO mice mutants show reduced phospho-AMPK content and AMPK activity, e.g. with substrate CREB, overview [Thomson 2008]; AMPK subunit alpha2 and gamma3 knockoout mice show reduced inhibition of mTOR phosphorylation/activation and reduced mTOR signaling, overview [eshmukh 2008]; R225Q (gain-of-function mutation, overexpression of the AMPK gamma3 subunit mutant increases mitochondrial biogenesis in glycolytic skeletal muscle, which is associated with an increase in expression of the co-activator PGC-1alpha and several transcription factors that regulate mitochondrial biogenesis, including NRF-1, NRF-2, and TFAM. Succinate dehydrogenase is also increased in transversal skeletal muscle sections of white gastrocnemius muscle, independent of changes in fiber type composition) [Garcia-Roves 2008]; knockout of AMPKalpha1 subunit [Wang 2016]
Subunits in Mus musculus: trimer (alphabetagamma heterotrimer composed of different alpha, beta, and gamma subunit variants) [Long 2008]; trimer (AMPK exists as heterotrimeric complexes comprising catalytic alpha subunits and regulatory beta and gamma subunits, with multiple genes encoding each subunit in mammals, alpha1, alpha2, beta1, beta2, gamma1, gamma2, gamma3) [Hardie 2008]; trimer (heterotrimer, different subunit variants) [Thomson 2008]; heterotrimer (immunoprecipitation) [Quinn 2010]
pH optimum in Mus musculus: 7.4 (assay at) [Daval 2005, Short 2008]; 7 (assay at) [Thomson 2008]
Temperature optimum in Mus musculus: 30 °C (assay at) [Short 2008, Thomson 2008]
Cloning in Mus musculus: expression of a dominant-negative mutant or of a constitutively active mutant of AMPK in adipocytes via adenovirus transfection [Daval 2005]; expression of HA-tagged AMPK alpha1 subunit in NIH3T3 cells [Short 2008]; AMPK is phylogenetically conserved [Mayer 2008]; alpha, beta and subunit encoding genes, phylogenetic trees [Hardie 2008]; expression in HEK293 cells [Thomson 2008]; cardiac-specific transgenic mice overexpressing a dominant-negative AMPKalpha2 subunit [Gundewar 2009]; transgenic mice overexpressing either the wild-type or the R225Q mutant subunit and knock-out mice [Garcia-Roves 2008]
Application in Mus musculus: medicine (compounds that would cause activation of enzyme in skeletal muscle promise to be attractive agents for therapeutic intervention) [Fryer 2002]; drug development (AMPK is regarded as one of the most promising targets for new drugs to treat the growing incidence of metabolic diseases such as obesity and type 2 diabetes and cardiovascular disease) [Oakhill 2009]; drug development (the glucose-sensitive stimulatory impact of BLX-1002 on beta-cell function associated with AMPK activation may translate into substantial clinical benefits of the drug in the management of type 2 diabetes, by avoidance of hypoglycemia) [Zhang 2009a]; drug development (the AMPK inhibitor 6-[4-(2-piperidin-1-yl-ethoxy)-phenyl]-3-pyridin-4-yl-pyrrazolo[1,5-a]-pyrimidine may serve as a useful molecule in both basic and clinical research on adipogenesis and as a potential lead compound for the treatment of obesity) [Gao 2008]; drug development (AMPK represents an attractive therapeutic target for vascular disease treatment) [Li 2010]; drug development (triterpenoids are potential hypoglycemic components of the plant and the mechanism underlying their action involves AMPK) [Cheng 2008]; medicine (the enzyme can be an alternative therapeutic approach to preventing and managing obesity) [Noor 2020]
Names used in Mus musculus: AMP-activated protein kinase [Daval 2005, Long 2008, Short 2008, Mayer 2008, Hardie 2008, Thomson 2008, Cheung 2008, eshmukh 2008, Hegarty 2009, Oakhill 2009, McBride 2009, Zhang 2009a, Choi 2010, Gao 2008, Gundewar 2009, Zou 2008, Li 2010, Beck Jorgensen 2009, Setsuie 2009, Quinn 2010, Cheng 2008, Choi 2008, Chan 2008, Garcia-Roves 2008, Kola 2008]; AMP-activated protein kinase [Spasic 2009, Sidani 2009, Wang 2016, Noor 2020]; AMPK [Daval 2005, Long 2008, Short 2008, Mayer 2008, Hardie 2008, Thomson 2008, Cheung 2008, eshmukh 2008, Hegarty 2009, Oakhill 2009, McBride 2009, Zhang 2009a, Choi 2010, Gao 2008, Gundewar 2009, Zou 2008, Li 2010, Beck Jorgensen 2009, Setsuie 2009, Quinn 2010, Cheng 2008, Choi 2008, Chan 2008, Garcia-Roves 2008, Kola 2008]; AMPK [Spasic 2009, Sidani 2009, Wang 2016, Noor 2020]; adenosine 5'-monophosphate-activated protein kinase [eshmukh 2008]; adenosine monophosphate-activated protein kinase [Sidani 2009, Noor 2020]; 5'-AMP-activated protein kinase catalytic subunit alpha-1 [Wang 2016]

Protein in Brassica oleracea: cauliflower, var. botrytis [Ball 1994, Weekes 1993]
Natural substrates and products in Brassica oleracea: ATP + [hydroxymethylglutaryl-CoA reductase (NADPH)] -> ADP + [hydroxymethylglutaryl-CoA reductase (NADPH)] phosphate (inactivates EC 1.1.1.34 by phosphorylation) [Ball 1994]
Substrates and products in Brassica oleracea: ATP + HGRSAMSGLHLVKRR -> ADP + ? (SAMS-containing peptide as substrate) [Ball 1994]; ATP + HMGSAMSGLHLVKRR -> ADP + ? (SAMS-containing peptide as substrate) [Ball 1994]; ATP + HMHSAMSGLHLVKRR -> ? [Ball 1994]; ATP + HMKSAMSGLHLVKRR -> ADP + ? (synthetic SAMS-containing peptide as substrate) [Ball 1994]; ATP + HMRSAGSGLHLVKRR -> ADP + ? (SAMS-containing peptide as substrate) [Ball 1994]; ATP + HMRSAMSGLHGGKRR -> ADP + ? (SAMS-containing peptide as substrate) [Ball 1994]; ATP + HMRSAMSGLHGVKRR -> ADP + ? (SAMS-containing peptide as substrate) [Ball 1994]; ATP + HMRSAMSGLHLGKRR -> ADP + ? (SAMS-containing peptide as substrate) [Ball 1994]; ATP + HMRSAMSGLHLVKRR -> ADP + ? (SAMS-containing peptide as substrate) [Ball 1994]; ATP + HMRSAMTGLHGVKRR -> ? [Ball 1994]; ATP + HMRSAMTGLHLVKRR -> ADP + ? (SAMS-containing peptide as substrate) [Ball 1994]; ATP + HMRSAMYGLHLVKRR -> ADP + ? (SAMS-containing peptide as substrate) [Ball 1994]; ATP + [hydroxymethylglutaryl-CoA reductase (NADPH)] -> ADP + [hydroxymethylglutaryl-CoA reductase (NADPH)] phosphate (2 isoforms, major form A and minor form B, both phosphorylates mammalian HMG-CoA reductase) [Ball 1994]; ATP + [hydroxymethylglutaryl-CoA reductase (NADPH)] -> ADP + [hydroxymethylglutaryl-CoA reductase (NADPH)] phosphate [Weekes 1993]
Inhibitors (-) in Brassica oleracea: 5'-fluorosulfonylbenzoyladenosine [Ball 1994]; mammalian protein phosphatase 2C [Ball 1994]
KM in Brassica oleracea: 0.013 mM for HMRSAMSGLHGVKRR (pH 7.0, 30°C, kinase A) [Ball 1994]; 0.034 mM for HMRSAMTGLHGVKRR (pH 7.0, 30°C, kinase A) [Ball 1994]; 0.038 mM for HMRSAMSGLHLGKRR (pH 7.0, 30°C, kinase A) [Ball 1994]; 0.0404 mM for HGRSAMSGLHLVKRR (pH 7.0, 30°C, kinase A) [Ball 1994]; 0.042 mM for HMRSAMSGLHLGKRR (pH 7.0, 30°C, kinase B) [Ball 1994]; 0.049 mM for HMRSAMSGLHGGKRR (pH 7.0, 30°C, kinase A) [Ball 1994]; 0.0498 mM for HMRSAMSGLHLVKRR (pH 7.0, 30°C, kinase A) [Ball 1994]; 0.065 mM for HMRSAMTGLHGVKRR (pH 7.0, 30°C, kinase B) [Ball 1994]; 0.069 mM for HMRSAGSGLHLVKRR (pH 7.0, 30°C, kinase B) [Ball 1994]; 0.07 mM for HMRSAGSGLHLVKRR (pH 7.0, 30°C, kinase A) [Ball 1994]; 0.091 mM for HMRSAMSGLHLVKRR (pH 7.0, 30°C, kinase B) [Ball 1994]; 0.096 mM for HMRSAMSGLHGVKRR (pH 7.0, 30°C, kinase B) [Ball 1994]; 0.111 mM for HMKSAMSGLHLVKRR (pH 7.0, 30°C, kinase B) [Ball 1994]; 0.118 mM for HMHSAMSGLHLVKRR (pH 7.0, 30°C, kinase A) [Ball 1994]; 0.133 mM for HMKSAMSGLHLVKRR (pH 7.0, 30°C, kinase A) [Ball 1994]; 0.428 mM for HMHSAMSGLHLVKRR (pH 7.0, 30°C, kinase B) [Ball 1994]; 0.573 mM for HMGSAMSGLHLVKRR (pH 7.0, 30°C, kinase A) [Ball 1994]; 2.316 mM for HMGSAMSGLHLVKRR (pH 7.0, 30°C, kinase B) [Ball 1994]
Specific activity in Brassica oleracea: 3.281 µmol/min/mg (major form B) [Ball 1994]; 13.1 µmol/min/mg (major form A) [Ball 1994]
Source tissue in Brassica oleracea: inflorescence [Ball 1994, Weekes 1993]
Subunits in Brassica oleracea: x * 58000, catalytic subunit [Ball 1994]
Molecular weight in Brassica oleracea: 45000 Da (major form B, gel filtration) [Ball 1994]; 58000 Da (x * 58000, catalytic subunit) [Ball 1994]; 150000 Da (major form A, electrophoresis in non-denaturing gels) [Ball 1994]; 160000 Da (major form A, PAGE) [Ball 1994]; 200000 Da (major form A, gel filtration) [Ball 1994]
Storage in Brassica oleracea: -70°C, 0.5 mg protein/ml, frozen in liquid nitrogen, can be stored with no loss of activity [Ball 1994]
Purification in Brassica oleracea: 2 isoformes, major form A and major form B [Ball 1994]

Protein in Caenorhabditis elegans: two alpha, two beta, and five gamma gene orthologues encoding the subunit variants [Beale 2008]; studied in [Hardie 2008, Lee 2008]
Natural substrates and products in Caenorhabditis elegans: ATP + [acetyl-CoA carboxylase] -> ADP + [acetyl-CoA carboxylase] phosphate (inhibition of acetyl-CoA carboxylase) [Beale 2008]; ATP + [HMG-CoA reductase] -> ADP + [HMG-CoA reductase] phosphate (inhibition of HMG-CoA carboxylase) [Beale 2008]; AMPK promotes ATP production and inhibits ATp consumption acting as a metabolic switch, mechanism, overview. AMPK is activated by phosphorylation through upstream kinases and 5'-AMP in response to various nutritional and stress signals, AMPK signaling pathways, overview [Beale 2008]; AMPK can influence the behavior of Caenorhabditis elegans worms in addition to its well known function in metabolic control, aak-1 and aak-2 affect paraquat sensitivity of adult worms, overview [Lee 2008]
Substrates and products in Caenorhabditis elegans: ATP + [acetyl-CoA carboxylase] -> ADP + [acetyl-CoA carboxylase] phosphate [Beale 2008]; ATP + [HMG-CoA reductase] -> ADP + [HMG-CoA reductase] phosphate [Beale 2008]
Cofactors in Caenorhabditis elegans: AMP (dependent on, AMPK is activated by phosphorylation through upstream kinases and 5'-AMP in response to various nutritional and stress signals) [Beale 2008]; ATP [Hardie 2008]
Metals and ions in Caenorhabditis elegans: Mg2+ [Hardie 2008]
Activators (+) in Caenorhabditis elegans: AMPK is activated by phosphorylation through upstream kinases and 5'-AMP in response to various nutritional and stress signals [Beale 2008]; 5'-AMP [Hardie 2008]; AMP [Lee 2008]; AAK-2 is phosphorylated at Thr243 and activated in response to paraquat treatment, the phosphorylation depends on PAR-4, the Caenorhabditis elegans LKB1 homologue [Lee 2008]
Source tissue in Caenorhabditis elegans: body wall muscle [Lee 2008]; excretory gland [Lee 2008]; gonad (somatic gonad) [Lee 2008]; neuron [Lee 2008]; pharynx [Lee 2008]; ventral nerve cord [Lee 2008]; vulva [Lee 2008]
Post-translational modification in Caenorhabditis elegans: phosphoprotein (AMPK is activated by phosphorylation through upstream kinases and 5'-AMP in response to various nutritional and stress signals) [Beale 2008]; phosphoprotein (AAK-2 is phosphorylated at Thr243 in response to paraquat treatment, the phosphorylation depends on PAR-4, the Caenorhabditis elegans LKB1 homologue) [Lee 2008]
Variants in Caenorhabditis elegans: aak-2 mutation and par-4 knockdown increase the sensitivity of worms to paraquat, and the double deficiency does not further increase sensitivity [Lee 2008]
Subunits in Caenorhabditis elegans: trimer (alphabetagamma heterotrimer) [Beale 2008]; trimer (AMPK exists as heterotrimeric complexes comprising catalytic alpha subunits and regulatory beta and gamma subunits) [Hardie 2008]
Cloning in Caenorhabditis elegans: subunit sequence comparisons and phylogenetic trees, overview [Beale 2008]; alpha, beta and subunit encoding genes, phylogenetic trees [Hardie 2008]; expression of the GFP-tagged AAK-2 in transgenic worms [Lee 2008]
Names used in Caenorhabditis elegans: 5-AMP-activated protein kinase [Beale 2008]; AMPK [Beale 2008, Hardie 2008, Lee 2008]; AMP-activated protein kinase [Hardie 2008, Lee 2008]; AAK-2 [Lee 2008]

Protein in Schizosaccharomyces pombe: studied in [Hardie 2008, Oakhill 2009, Chen 2009, Peng 2011]
Substrates and products in Schizosaccharomyces pombe: Snf4 subunit contains cystathionine-beta-synthase (CBS) sequence repeats. CBS4 can be occupied either by AMP, ZMP or ATP, and CBS2 by ADP [Oakhill 2009]
Cofactors in Schizosaccharomyces pombe: ATP [Hardie 2008]
Metals and ions in Schizosaccharomyces pombe: Mg2+ [Hardie 2008]
Activators (+) in Schizosaccharomyces pombe: 5'-AMP [Hardie 2008]; CaMKKbeta (phosphorylates) [Chen 2009]; hydrophobic contacts between the kinase domain and the autoinhibitory domain have a predominant role in controlling the conformational change between low- and high activity forms of AMPK [Chen 2009]; AMP binding of AMP to the gamma-subunit [Peng 2011]
Inhibitors (-) in Schizosaccharomyces pombe: kinase domain/autoinhibitory domain fragment is inactive in the unphosphorylated state, and exhibits low basal kinase activities when phosphorylated at residue Thr 189 [Chen 2009]; dynamical mechanism of autoinhibition of AMP-activated protein kinase, molecular dynamics simulations and modelling, overview. Conformational switch model involving the movement of the kinase domain between an inactive unphosphorylated open state and an active or semi-active phosphorylated closed state, mediated by the autoinhibitory domain (AID). AID inhibits the catalytic function by restraining the kinase domain into an unproductive open conformation, thereby limiting local structural rearrangements, while mutations that disrupt the interactions between the kinase domain and AID allow for both the local structural rearrangement and global interlobe conformational transition. The AID also greatly impacts the structuring and mobility of the activation loop. Binding of AMP to the gamma-subunit changes the interactions between the AID and kinase domain to remove the inhibitory effect of AID to allow the interlobe conformational transition to the closed state. The unphosphorylated KD-AID fragment from Schizosaccharomycespombe (PDB ID 3H4J) is used as a model of the inactive-open state because of its open interlobe conformation, while the phosphorylated kinase domain fragment from Saccharomyces cerevisiae (PDB ID 3DAE) is used as the active-closed state reference, in accord with the experimental structural and mutagenesis analysis. AID inhibits catalytic function by restraining kinase domain to an inactive-open state [Peng 2011]
Function in Schizosaccharomyces pombe: residues Glu42, Arg81, Asp156, and Phe175 of the isolated kinase domain fragment have greater conformational flexibility in the closed state, with the hinge residue Gly116 exhibiting two conformational basins in the closed state, and Gly115 already in an active-closed state conformation even when the interlobe conformation is open [Peng 2011]; physiological function AMP-activated protein kinase (AMPK) maintains the balance between ATP production and energy consumption in eukaryotic cells by responding to the rise of intracellular AMP [Peng 2011]
Variants in Schizosaccharomyces pombe: E344K (mutation in the autoinhibitory domain, disruption of the hydrophilic interactions, yields a modest but marked increase in basal activity) [Chen 2009]; L312D (mutation in the autoinhibitory domain, leads to marked enzymatic activation) [Chen 2009]; L341D (mutation in the autoinhibitory domain, catalytic efficiency is increased approximately 10fold, comparable to that of the wild-type kinase domain) [Chen 2009]; L342D (mutation in the autoinhibitory domain, catalytic efficiency is increased approximately 10fold, comparable to that of the wild-type kinase domain) [Chen 2009]; L88A (mutation in the kinase domain, has decreased catalytic activity) [Chen 2009]; M316E (mutation in the autoinhibitory domain, catalytic efficiency is increased approximately 10fold, comparable to that of the wild-type kinase domain) [Chen 2009]; N345A (mutation in the autoinhibitory domain, has little effect) [Chen 2009]; R149E (mutation in the kinase domain, has decreased catalytic activity) [Chen 2009]; R280A (mutation in the autoinhibitory domain, has no effect on kinase activity) [Chen 2009]
Subunits in Schizosaccharomyces pombe: trimer (AMPK exists as heterotrimeric complexes comprising catalytic alpha subunits and regulatory beta and gamma subunits) [Hardie 2008]
Storage in Schizosaccharomyces pombe: -80°C, glycerol [Chen 2009]
Crystal structure in Schizosaccharomyces pombe: crystal structures for full-length Snf4. In the subunit crystal structure ADP can be co-crystallized and occupies site 2, the unoccupied site present in mammalian gamma1 [Oakhill 2009]; crystals grown by mixing proteins with ammonium sulphate. Crystal structure of an unphosphorylated fragment of the AMPK alpha-subunit that contains both the catalytic kinase domain and an autoinhibitory domain, to 2.8 A resolution. The unphosphorylated kinase domain of catalytic kinase domain/autoinhibitory domain fragment adopts an open inactive conformation. Kinase domain/autoinhibitory domain is jammed into its active site, and the critical catalytic residues make several intra- and intermolecular contacts [Chen 2009]
Cloning in Schizosaccharomyces pombe: alpha, beta and subunit encoding genes, phylogenetic trees [Hardie 2008]; kinase domain and kinase domain/autoinhibitory domain fragments of AMPK alpha-subunit [Chen 2009]
Purification in Schizosaccharomyces pombe: kinase domain and kinase domain/autoinhibitory domain fragments of AMPK alpha-subunit [Chen 2009]
Names used in Schizosaccharomyces pombe: AMP-activated protein kinase [Hardie 2008, Chen 2009, Peng 2011]; AMPK [Hardie 2008, Chen 2009]; Snf1 (homologue of mammalian AMPK catalytic alpha subunit) [Oakhill 2009]; SNF4 (homologue of mammalian AMPK catalytic gamma1 subunit) [Oakhill 2009]; Snf1 kinase i.e. sucrose non-fermenting 1 kinase [Peng 2011]

Protein in Saccharomyces cerevisiae: studied in [Witczak 2008, Hardie 2008, Oakhill 2009, Li 2010, Chen 2009, Spasic 2009]
Natural substrates and products in Saccharomyces cerevisiae: AMP-activated protein kinase acts as a regulator in cellular metabolism, biochemical regulation of AMPK by AMP, protein phosphatases, and upstream kinases, e.g. LKB1, overview [Witczak 2008]
Cofactors in Saccharomyces cerevisiae: ATP [Witczak 2008, Hardie 2008]
Metals and ions in Saccharomyces cerevisiae: Mg2+ [Witczak 2008, Hardie 2008]
Activators (+) in Saccharomyces cerevisiae: 5'-AMP [Witczak 2008, Hardie 2008]; AMP does not activate the SNF1 complex [Oakhill 2009]; CaMKKbeta (phosphorylates) [Chen 2009]
Inhibitors (-) in Saccharomyces cerevisiae: kinase domain/autoinhibitory domain fragment is inactive in the unphosphorylated state, and exhibits low basal kinase activities when phosphorylated at residue Thr 210 [Chen 2009]
Function in Saccharomyces cerevisiae: metabolism (SNF1 protein kinase cascade, sharing functional similarities with mammalian AMPK, which plays an important role in adapting the unicellular eukaryote to glucose starvation) [Oakhill 2009]; physiological function (plays a crucial role in carbon catabolite repression in yeast. cRKIN1 gene product from rye can rescue SNF1 mutation) [Li 2010]
Localisation in Saccharomyces cerevisiae: cytoplasm (Gal83 directs Snf1 to the cytoplasm) [Oakhill 2009]; nucleus (Sip1 directs Snf1 to the nucleus) [Oakhill 2009]; vacuole (Sip2 directs Snf1 to the vacuole) [Oakhill 2009]
Subunits in Saccharomyces cerevisiae: trimer (AMPK exists as heterotrimeric complexes comprising catalytic alpha subunits and regulatory beta and gamma subunits) [Hardie 2008]; heterotrimer [Oakhill 2009]
Storage in Saccharomyces cerevisiae: -80°C, glycerol [Chen 2009]
Crystal structure in Saccharomyces cerevisiae: crystal structures for full-length Snf4 [Oakhill 2009]; crystals grown by mixing proteins with ammonium formate. Crystal structure of phosphorylated kinase domain, to 2.9 A resolution. Phosphorylated kinase domain displays a closed conformation [Chen 2009]
Cloning in Saccharomyces cerevisiae: alpha, beta and subunit encoding genes, phylogenetic trees [Hardie 2008]; kinase domain and kinase domain/autoinhibitory domain fragments of AMPK alpha-subunit [Chen 2009]
Purification in Saccharomyces cerevisiae: kinase domain and kinase domain/autoinhibitory fragments of AMPK alpha-subunit [Chen 2009]
Names used in Saccharomyces cerevisiae: AMP-activated protein kinase [Witczak 2008, Hardie 2008, Chen 2009, Spasic 2009]; AMPK [Witczak 2008, Hardie 2008, Chen 2009, Spasic 2009]; Snf1 (homologue of mammalian AMPK catalytic alpha subunit) [Oakhill 2009]; SNF4 (homologue of mammalian AMPK catalytic gamma1 subunit) [Oakhill 2009]; Snf1 (homolog to mammalian AMPK) [Li 2010]; Snf1 [Chen 2009, Spasic 2009]

Protein in Bos taurus: studied in [McFadden 2009, Choi 2008]
Substrates and products in Bos taurus: ATP + acetyl-CoA carboxylase -> ADP + [acetyl-CoA carboxylase]phosphate [Choi 2008]
Activators (+) in Bos taurus: 5-aminoimidazole-4-carboxamide riboside (AICAR, increases phosphorylation of alpha1 AMPK, resulting in inactivation of ACCalpha in MAC-T cells) [McFadden 2009]; decreases in energy availability or rises in intracellular Ca2+ most likely activates AMPK in MAC-T cell [McFadden 2009]; (+)-simvastatin (0.05 mM increases phosphorylation of AMPK at Thr172 by 2.6fold and acetyl-CoA carboxylase at Ser79 in BAEC. Ser428 phosphorylation of LKB1 is essential for statin-induced AMPK activation. Statin-induced AMPK activation in BAEC is independent of CaMKKbeta. Activation of AMPK by statin Is O2- or ONOO- dependent) [Choi 2008]; A23187 (0.01 mM significantly enhances the phosphorylation of AMPK-Thr172 in BAEC. Either STO-609 (0.001 mM) or BAPTA-AM (0.02 mM), significantly suppresses calcium inophore A23187-enhanced phosphorylation in BAEC) [Choi 2008]; Mito-TEMPOL (mitochondria-targeting superoxide dismutase mimetic, 0.01 mM markedly attenuates statin-enhanced phosphorylation of both AMPK-Thr172 and acetyl-CoA carboxylase-Ser79) [Choi 2008]
Inhibitors (-) in Bos taurus: 6-[4-(2-piperidin-1-yl-ethoxy)-phenyl]-3-pyridin-4-yl-pyrrazolo[1,5-a]-pyrimidine (compound C, abolishes statin-induced reduction of O2- in BAEC) [Choi 2008]; genetic inhibition of LKB1 ablates statin-induced AMPK activation in endothelial cells [Choi 2008]
Function in Bos taurus: physiological function (AMPK activation dramatically decreases de novo fatty acid synthesis and inactivates ACCalpha. AMPK activation modifies lipogenic gene expression including fatty acid synthase, glycerol-3-phosphate acyltransferase, and fatty acid binding protein-3. AMPK is able to inhibit fatty acid synthesis, an energy consuming process, in response to decreases in energy supply) [McFadden 2009]; physiological function (AMPK activation inhibits endothelial apoptosis in cultured cells. AMPK activation suppresses the basal and angiotensin II-enhanced superoxide anions in BAEC) [Choi 2008]
Expression in Bos taurus: up-regulated (relative expression of alpha, beta, and gamma isoforms of AMPK is greatest in muscle and MAC-T cells) [McFadden 2009]; overexpression of AMPK dominant negative mutant abolishes statin-induced reduction of O2- in BAEC [Choi 2008]
Source tissue in Bos taurus: adipose (bull, presence of alpha, beta, and gamma isoforms of AMPK) [McFadden 2009]; liver (bull, presence of alpha, beta, and gamma isoforms of AMPK) [McFadden 2009]; mammary epithelial cell (MAC-T cells from Holstein and Jersey cows) [McFadden 2009]; mammary gland [McFadden 2009]; muscle (bull, presence of alpha, beta, and gamma isoforms of AMPK) [McFadden 2009]; aortic endothelial cell [Choi 2008]; BAEC cell [Choi 2008]
Cloning in Bos taurus: BAEC infected with adenovirus expressing an AMPK dominant negative mutant [Choi 2008]
Application in Bos taurus: industry (AMPK as a molecular target capable of modifying energy substrate utilization may result in the development of new technologies that increase milk production or modify milk composition during periods of increased energy demand) [McFadden 2009]
Names used in Bos taurus: AMP-activated protein kinase [McFadden 2009, Choi 2008]; AMPK [McFadden 2009, Choi 2008]

References:
[Ball 1994] Ball, K.L.; Dale, S.; Weekes, J.; Hardie, D.G. Biochemical characterization of two forms of 3-hydroxy-3-methylglutaryl-CoA reductase kinase from cauliflower (Brassica oleracea) (1994), Eur. J. Biochem., 219, 743-750.
[Weekes 1993] Weekes, J.; Ball, K.L.; Caudwell, F.B.; Hardie, D.G. Specificity determinants for the AMP-activated protein kinase and its plant homologue analysed using synthetic peptides (1993), FEBS Lett., 334, 335-339.
[Fryer 2002] Fryer, L.G.; Foufelle, F.; Barnes, K.; Baldwin, S.A.; Woods, A.; Carling, D. Characterization of the role of the AMP-activated protein kinase in the stimulation of glucose transport in skeletal muscle cells (2002), Biochem. J., 363, 167-174.
[Daval 2005] Daval, M.; Diot-Dupuy F.; Bazin, R.; Hainault, I.; Viollet, B.; Vaulont, S.; Hajduch, E.; Ferr้, P.; Foufelle, F. Anti-lipolytic action of AMP-activated protein kinase in rodent adipocytes (2005), J. Biol. Chem., 280, 25250-25257.
[Long 2008] Long, Y.C.; Zierath, J.R. Influence of AMP-activated protein kinase and calcineurin on metabolic networks in skeletal muscle (2008), Am. J. Physiol. Endocrinol. Metab., 295, E545-E552.
[Short 2008] Short, J.D.; Houston, K.D.; Dere, R.; Cai, S.L.; Kim, J.; Johnson, C.L.; Broaddus, R.R.; Shen, J.; Miyamoto, S.; Tamanoi, F.; Kwiatkowski, D.; Mills, G.B.; Walker, C.L. AMP-activated protein kinase signaling results in cytoplasmic sequestration of p27 (2008), Cancer Res., 68, 6496-6506.
[Witczak 2008] Witczak, C.A.; Sharoff, C.G.; Goodyear, L.J. AMP-activated protein kinase in skeletal muscle: from structure and localization to its role as a master regulator of cellular metabolism (2008), Cell. Mol. Life Sci., 65, 3737-3755.
[Mayer 2008] Mayer, A.; Denanglaire, S.; Viollet, B.; Leo, O.; Andris, F. AMP-activated protein kinase regulates lymphocyte responses to metabolic stress but is largely dispensable for immune cell development and function (2008), Eur. J. Immunol., 38, 948-956.
[Beale 2008] Beale, E.G. 5-AMP-activated protein kinase signaling in Caenorhabditis elegans (2008), Exp. Biol. Med., 233, 12-20.
[Hardie 2008] Hardie, D.G. Role of AMP-activated protein kinase in the metabolic syndrome and in heart disease (2008), FEBS Lett., 582, 81-89.
[Thomson 2008] Thomson, D.M.; Herway, S.T.; Fillmore, N.; Kim, H.; Brown, J.D.; Barrow, J.R.; Winder, W.W. AMP-activated protein kinase phosphorylates transcription factors of the CREB family (2008), J. Appl. Physiol., 104, 429-438.
[Cheung 2008] Cheung, W.D.; Hart, G.W. AMP-activated protein kinase and p38 MAPK activate O-GlcNAcylation of neuronal proteins during glucose deprivation (2008), J. Biol. Chem., 283, 13009-13020.
[Lee 2008] Lee, H.; Cho, J.S.; Lambacher, N.; Lee, J.; Lee, S.J.; Lee, T.H.; Gartner, A.; Koo, H.S. The Caenorhabditis elegans AMP-activated protein kinase AAK-2 is phosphorylated by LKB1 and is required for resistance to oxidative stress and for normal motility and foraging behavior (2008), J. Biol. Chem., 283, 14988-14993.
[eshmukh 2008] eshmukh, A.S.; Treebak, J.T.; Long, Y.C.; Viollet, B.; Wojtaszewski, J.F.; Zierath, J.R. Role of adenosine 5'-monophosphate-activated protein kinase subunits in skeletal muscle mammalian target of rapamycin signaling (2008), Mol. Endocrinol., 22, 1105-1112.
[Hegarty 2009] Hegarty, B.D.; Turner, N.; Cooney, G.J.; Kraegen, E.W. Insulin resistance and fuel homeostasis: the role of AMP-activated protein kinase (2009), Acta Physiol. (Oxf.), 196, 129-145.
[Oakhill 2009] Oakhill, J.S.; Scott, J.W.; Kemp, B.E. Structure and function of AMP-activated protein kinase (2009), Acta Physiol. (Oxf.), 196, 3-14.
[McBride 2009] McBride, A.; Hardie, D.G. AMP-activated protein kinase--a sensor of glycogen as well as AMP and ATP? (2009), Acta Physiol. (Oxf.), 196, 99-113.
[Zhang 2009a] Zhang, F.; Dey, D.; Braenstroem, R.; Forsberg, L.; Lu, M.; Zhang, Q.; Sjoeholm, A. BLX-1002, a novel thiazolidinedione with no PPAR affinity, stimulates AMP-activated protein kinase activity, raises cytosolic Ca2+, and enhances glucose-stimulated insulin secretion in a PI3K-dependent manner (2009), Am. J. Physiol. Cell Physiol., 296, C346-C354.
[McFadden 2009] McFadden, J.W.; Corl, B.A. Activation of AMP-activated protein kinase (AMPK) inhibits fatty acid synthesis in bovine mammary epithelial cells (2009), Biochem. Biophys. Res. Commun., 390, 388-393.
[Choi 2010] Choi, J.S.; Park, C.; Jeong, J.W. AMP-activated protein kinase is activated in Parkinsons disease models mediated by 1-methyl-4-phenyl-1,2,3,6-tetrahydropyridine (2010), Biochem. Biophys. Res. Commun., 391, 147-151.
[Gao 2008] Gao, Y.; Zhou, Y.; Xu, A.; Wu, D. Effects of an AMP-activated protein kinase inhibitor, compound C, on adipogenic differentiation of 3T3-L1 cells (2008), Biol. Pharm. Bull., 31, 1716-1722.
[Gundewar 2009] Gundewar, S.; Calvert, J.W.; Jha, S.; Toedt-Pingel, I.; Ji, S.Y.; Nunez, D.; Ramachandran, A.; Anaya-Cisneros, M.; Tian, R.; Lefer, D.J. Activation of AMP-activated protein kinase by metformin improves left ventricular function and survival in heart failure (2009), Circ. Res., 104, 403-411.
[Zou 2008] Zou, M.H.; Wu, Y. AMP-activated protein kinase activation as a strategy for protecting vascular endothelial function (2008), Clin. Exp. Pharmacol. Physiol., 35, 535-545.
[Li 2010] Li, C.; Keaney, J.F. AMP-activated protein kinase: a stress-responsive kinase with implications for cardiovascular disease (2010), Curr. Opin. Pharmacol., 10, 111-115.
[Beck Jorgensen 2009] Beck Jorgensen, S.; ONeill, H.M.; Hewitt, K.; Kemp, B.E.; Steinberg, G.R. Reduced AMP-activated protein kinase activity in mouse skeletal muscle does not exacerbate the development of insulin resistance with obesity (2009), Diabetologia, 52, 2395-2404.
[Setsuie 2009] Setsuie, R.; Suzuki, M.; Kabuta, T.; Fujita, H.; Miura, S.; Ichihara, N.; Yamada, D.; Wang, Y.L.; Ezaki, O.; Suzuki, Y.; Wada, K. Ubiquitin C-terminal hydrolase-L3-knockout mice are resistant to diet-induced obesity and show increased activation of AMP-activated protein kinase in skeletal muscle (2009), FASEB J., 23, 4148-4157.
[Quinn 2010] Quinn, J.M.; Tam, S.; Sims, N.A.; Saleh, H.; McGregor, N.E.; Poulton, I.J.; Scott, J.W.; Gillespie, M.T.; Kemp, B.E.; van Denderen, B.J. Germline deletion of AMP-activated protein kinase beta subunits reduces bone mass without altering osteoclast differentiation or function (2010), FASEB J., 24, 275-285.
[Cheng 2008] Cheng, H.L.; Huang, H.K.; Chang, C.I.; Tsai, C.P.; Chou, C.H. A cell-based screening identifies compounds from the stem of Momordica charantia that overcome insulin resistance and activate AMP-activated protein kinase (2008), J. Agric. Food Chem., 56, 6835-6843.
[Choi 2008] Choi, H.C.; Song, P.; Xie, Z.; Wu, Y.; Xu, J.; Zhang, M.; Dong, Y.; Wang, S.; Lau, K.; Zou, M.H. Reactive nitrogen species is required for the activation of the AMP-activated protein kinase by statin in vivo (2008), J. Biol. Chem., 283, 20186-20197.
[Chan 2008] Chan, A.Y.; Dolinsky, V.W.; Soltys, C.L.; Viollet, B.; Baksh, S.; Light, P.E.; Dyck, J.R. Resveratrol inhibits cardiac hypertrophy via AMP-activated protein kinase and Akt (2008), J. Biol. Chem., 283, 24194-24201.
[Garcia-Roves 2008] Garcia-Roves, P.M.; Osler, M.E.; Holmstroem, M.H.; Zierath, J.R. Gain-of-function R225Q mutation in AMP-activated protein kinase gamma3 subunit increases mitochondrial biogenesis in glycolytic skeletal muscle (2008), J. Biol. Chem., 283, 35724-35734.
[Kola 2008] Kola, B. Role of AMP-activated protein kinase in the control of appetite (2008), J. Neuroendocrinol., 20, 942-951.
[Chen 2009] Chen, L.; Jiao, Z.H.; Zheng, L.S.; Zhang, Y.Y.; Xie, S.T.; Wang, Z.X.; Wu, J.W. Structural insight into the autoinhibition mechanism of AMP-activated protein kinase (2009), Nature, 459, 1146-1149.
[Spasic 2009] Spasic, M.R.; Callaerts, P.; Norga, K.K. AMP-activated protein kinase (AMPK) molecular crossroad for metabolic control and survival of neurons (2009), Neuroscientist, 15, 309-316.
[Sidani 2009] Sidani, S.; Kopic, S.; Socrates, T.; Kirchhoff, P.; Foeller, M.; Murek, M.; Capasso, A.; Geibel, J.P. AMP-activated protein kinase: a physiological off switch for murine gastric acid secretion (2009), Pflugers Arch., 459, 39-46.
[Wang 2016] Wang, Y.; Viollet, B.; Terkeltaub, R.; Liu-Bryan, R. AMP-activated protein kinase suppresses urate crystal-induced inflammation and transduces colchicine effects in macrophages (2016), Ann. Rheum. Dis., 75, 286-294.
[Peng 2011] Peng, C.; Head-Gordon, T. The dynamical mechanism of auto-inhibition of AMP-activated protein kinase (2011), PLoS Comput. Biol., 7, e1002082.
[Noor 2020] Noor, H.B.; Mou, N.A.; Salem, L.; Shimul, M.F.A.; Biswas, S.; Akther, R.; Khan, S.; Raihan, S.; Mohib, M.M.; Sagor, M.A.T. Anti-inflammatory property of AMP-activated protein kinase (2020), Antiinflamm. Antiallergy Agents Med. Chem., 19, 2-41 .